MNXR176400: RXN-8361.c

Reaction: 1-hexadecanoyl-2-(9Z,12Z-octadecadienoyl)-sn-glycero-3-phosphocholine (MNXM1107143) = 1-hexadecanoyl-2-(9Z,12Z,15Z-octadecatrienoyl)-sn-glycero-3-phosphocholine (MNXM13870)
Not balanced or not checked.
Compounds:
- 1-hexadecanoyl-2-(9Z,12Z-octadecadienoyl)-sn-glycero-3-phosphocholine (MNXM1107143; chebi:73002), C42H80NO8P, charge 0, SMILES CCCCC/C=C\C/C=C\CCCCCCCC(=O)O[C@H](COC(=O)CCCCCCCCCCCCCCC)COP(=O)([O-])OCC[N+](C)(C)C
- 1-hexadecanoyl-2-(9Z,12Z,15Z-octadecatrienoyl)-sn-glycero-3-phosphocholine (MNXM13870; chebi:84789), C42H78NO8P, charge 0, SMILES CC/C=C\C/C=C\C/C=C\CCCCCCCC(=O)O[C@H](COC(=O)CCCCCCCCCCCCCCC)COP(=O)([O-])OCC[N+](C)(C)C

The same reaction in each source database:
- ModelSEED rxn22857 (RXN-8361.c): 1-16:0-2-18:2-phosphatidylcholine = 2 H+ + 1-16:0-2-18:3-phosphatidylcholine
- ModelSEED rxn24857 (RXN-8361.r): 1-16:0-2-18:2-phosphatidylcholine = 2 H+ + 1-16:0-2-18:3-phosphatidylcholine
